Relations of Homo sapiens AFDN in PhosphoSitePlus, through Pathway Commons

AFDN has its phosphorylation controlled by BCR [PMID 12808105]; CDK2 [PMID 18847512, 24719451, 25159151, 25814448, 27251275].